The Mitochondrial Carrier (MC) Family (TC 2.A.29) (part 3 of 3)
============================================================

Transporter Classification Database family. Class 2: Electrochemical Potential-driven Transporters; subclass 2.A: Porters (uniporters, symporters, antiporters). Superfamily: Mitochondrial Carrier (MC) Superfamily. 177 transport systems.

2.A.29.14.7  solute carrier family 25, member 44, SLC25A44 of 314 aas and 6 TMSs in a 3 + 3 arrangement. The GBA-370Rec Parkinson's disease risk haplotype harbors a potentially pathogenic variant in the SLC25A44 mitochondrial gene (Goldstein et al. 2021).
Example: SLC25A44 of Homo sapiens [Animals]
Protein: SLC25A44 (Q96H78) - Solute carrier family 25 member 44 - Homo sapiens (Human) - 5 TMS - Mitochondrion inner membrane / Multi-pass membrane protein
PMIDs: 9455484, 16303743, 16710414, 15489334, 16949250
Pfam: PF00153

2.A.29.14.8  Solute carrier family 25 member 39
Example: SLC25A39 of Homo sapiens [Animals]
Protein: SLC25A39 (Q9BZJ4) - Mitochondrial glutathione transporter SLC25A39 - Homo sapiens (Human) - 4 TMS - Mitochondrion inner membrane / Multi-pass membrane protein
PMIDs: 11139402, 10810093, 11230166, 14702039, 15489334, 11256614
Pfam: PF00153

2.A.29.14.9  MC family homologue of 327 aas and 6 TMSs
Example: MCP homologue of Ostreococcus lucimarinus [Plants]
Protein: OSTLU_88251 (A4S2S1) - MC family transporter - Ostreococcus lucimarinus (strain CCE9901) - 6 TMS

2.A.29.14.10  Calcium-binding mitochondrial carrier protein Aralar1 of 690 aas.
Example: Aralar1 of Verticillium alfalfae (Verticillium wilt of alfalfa) (Verticillium albo-atrum)
Substrates: calcium(2+)
Protein: C9S8B8 - Calcium-binding mitochondrial carrier protein Aralar1 - Verticillium alfalfae (strain VaMs.102 / ATCC MYA-4576 / FGSC 10136) (Verticillium wilt of alfalfa)

2.A.29.14.11  Uncharacterized protein of 1149 aas with 7 N-terminal TMSs; only the N-terminal 360 aas are homologous to other members of the MC family.
Example: UP of Aphanomyces invadans
Protein: XP_008862302.1 - hypothetical protein H310_01064 - Aphanomyces invadans

2.A.29.15.1  Oxaloacetate/malonate/sulfate/thiosulfate transporter, OAC1
Example: Oxaloacetate carrier (OAC1) of Saccharomyces cerevisiae [Yeast]
Substrates: oxaloacetate(2-), sulfate, thiosulfate(2-), malonate ester
Protein: OAC1 (P32332) - Mitochondrial oxaloacetate transport protein - Saccharomyces cerevisiae (strain ATCC 204508 / S288c) (Baker's yeast) - 3 TMS - Mitochondrion inner membrane / Multi-pass membrane protein
PMIDs: 10428783, 1514329, 8196765, 14562106
Pfam: PF00153

2.A.29.15.2  solute carrier family 25, member 35
Example: SLC25A35 of Homo sapiens [Animals]
Protein: SLC25A35 (Q3KQZ1) - Solute carrier family 25 member 35 - Homo sapiens (Human) - 4 TMS - Mitochondrion inner membrane / Multi-pass membrane protein
PMIDs: 14702039, 15489334, 16949250
Pfam: PF00153

2.A.29.15.3  solute carrier family 25, member 34
Example: SLC25A34 of Homo sapiens [Animals]
Protein: SLC25A34 (Q6PIV7) - Solute carrier family 25 member 34 - Homo sapiens (Human) - 4 TMS - Mitochondrion inner membrane / Multi-pass membrane protein
PMIDs: 16710414, 15489334, 17974005, 16949250
Pfam: PF00153

2.A.29.16.1  Reported to be a deoxynucleotide (enzyme), the deoxynucleotide carrier (DNT) (all four dNDPs and less efficiently, all four dNTPs are transported, but not dNMPs, NMPs or nucleosides). It is also a thiamin pyrophosphate (TPP) transporter responsible for Amish lethal microencephaly brain development retardation (MCPHA) and α-ketoglutarate acidurua when defective (Arco and Satrústegui, 2005; Lindhurst et al., 2006; Iacopetta et al., 2010). SLC25A19 is required for NADH homeostasis and mitochondrial respiration (Jiang 2024).
Example: SLC25A19 of Homo sapiens [Animals]
Substrates: parathion
Protein: SLC25A19 (Q9HC21) - Mitochondrial thiamine pyrophosphate carrier - Homo sapiens (Human) - 6 TMS - Mitochondrion inner membrane / Multi-pass membrane protein
OMIM: 606521, 607196
PMIDs: 11226231, 15489334, 18280798, 12185364, 21269460, 19798730
Pfam: PF00153

2.A.29.16.2  The thiamin pyrophosphate (TPP) transporter, Tpc1; catalyzes thiamin pyrophosphate/thiamin monophosphate excange (Palmieri et al. 2006). Also transports pyrophosphate, ADP, ATP and other nucleotides (Iacopetta et al., 2010).
Example: Tpc1 of Drosophila melanogaster (Q7K0L7) [Animals]
Substrates: diphosphate(4-), thiamine(1+) diphosphate, ADP, ATP
Protein: Tpc1 (Q7K0L7) - CG6608, isoform A - Drosophila melanogaster (Fruit fly) - 2 TMS - Cell membrane / Multi-pass membrane protein
PMIDs: 10731132, 12537572
Pfam: PF00153

2.A.29.16.3  Uncharacterized mitochondrial carrier C1604.04
Example: SPBC1604.04 of Schizosaccharomyces pombe [Yeast]
Protein: SPBC1604.04 (O94370) - Uncharacterized mitochondrial carrier C1604.04 - Schizosaccharomyces pombe (strain 972 / ATCC 24843) (Fission yeast) - 7 TMS - Mitochondrion inner membrane / Multi-pass membrane protein
PMIDs: 11859360, 16823372
Pfam: PF00153

2.A.29.17.1  Peroxisomal ATP/ADP/AMP antiporter, Ant1 (Ypr128cp) (Palmieri et al. 2006).
Example: Ant1 of Saccharomyces cerevisiae (AAB68270) [Yeast]
Substrates: adenosine 5'-monophosphate, ADP, ATP
Protein: ANT1 (Q06497) - Peroxisomal adenine nucleotide transporter 1 - Saccharomyces cerevisiae (strain ATCC 204508 / S288c) (Baker's yeast) - 5 TMS - Peroxisome membrane / Multi-pass membrane protein
PMIDs: 9169875, 11566870, 11390660, 12071844, 14562095, 14562106, 15219179, 15316083
Pfam: PF00153

2.A.29.17.2  ADP/ATP-specific mitochondrial carrier (MC) in mitosomes (reduced mitochondria incapable of ATP synthesis) (Williams et al., 2008). Microsporidian MC in Antonospora locustae (Q4VFZ9)

2.A.29.18.1  Mitochondrial S-adenosylmethionine (SAM) carrier, Sam5p or PET8 (Marobbio et al., 2003). Catalyzes the exchange of SAM for S-adenosylhomoserine as well as biotin and lipoate transport (Palmieri et al. 2006).
Example: Sam5p of Saccharomyces cerevisiae (P38921) [Yeast]
Substrates: S-adenosyl-L-methionine
Protein: PET8 (P38921) - Mitochondrial S-adenosylmethionine carrier protein - Saccharomyces cerevisiae (strain ATCC 204508 / S288c) (Baker's yeast) - 4 TMS - Mitochondrion inner membrane / Multi-pass membrane protein
PMIDs: 8402262, 7941739, 7985421, 9169873, 14562106
Pfam: PF00153

2.A.29.18.2  The plastid S-Adenosylmethionine importer, SAMT1 (regulates plastid biogenesis and plant development; catalyzes the counter-exchange of SAM with SAM and with S-adenosylhomocysteine) (Bouvier et al., 2006). Also present in the mitochondrion (Haferkamp and Schmitz-Esser 2012).
Example: SAMT1 of Arabidopsis thaliana (Q94AG6) [Plants]
Substrates: S-adenosyl-L-homocysteine, S-adenosyl-L-methionine
Protein: SAMC1 (Q94AG6) - S-adenosylmethionine carrier 1, chloroplastic/mitochondrial - Arabidopsis thaliana (Mouse-ear cress) - 5 TMS - Mitochondrion inner membrane / Multi-pass membrane protein
PMIDs: 10617198, 16950860, 17098813
Pfam: PF00153

2.A.29.18.3  Solute carrier family 25 (S-adenosylmethionine (SAM) carrier), member 26 of 275 aas and 6 TMSs. It is responsible for the uptake of SAM into mitochondria and when defective by mutation gives rise to combined oxidative phosphorylation deficiency 28 (COXPD28) (Ji et al. 2021).
Example: SLC25A26 of Homo sapiens [Animals]
Substrates: S-adenosyl-L-methionine
Protein: SLC25A26 (Q70HW3) - Mitochondrial S-adenosylmethionine carrier protein - Homo sapiens (Human) - 4 TMS - Mitochondrion inner membrane / Multi-pass membrane protein
PMIDs: 14674884, 14702039, 15489334
Pfam: PF00153

2.A.29.18.4  Uncharacterized protein of 369 aas and 6 TMSs
Example: UP of Chlamydomonas reinhardtii (Chlamydomonas smithii)
Protein: A8JIR6 - Predicted protein - Chlamydomonas reinhardtii - 6 TMS

2.A.29.18.5  Inner membrane mitochondrial magnesium exporter, Mme1 of 347 aas and 6 (- 8?) TMSs. Deletion of MME1 significantly increased steady-state mitochondrial Mg2+ concentrations, while overexpression decreased them. Measurements of Mg2+ exit from proteoliposomes reconstituted with purified Mme1 provided definite evidence that Mme1 is an Mg2+ exporter (Cui et al. 2015).
Example: Mme1 of Saccharomyces cerevisiae
Protein: F2QTU3 - Putative transporter of the mitochondrial inner membrane - Komagataella phaffii (strain ATCC 76273 / CBS 7435 / CECT 11047 / NRRL Y-11430 / Wegner 21-1) (Yeast) - 2 TMS

2.A.29.18.6  Inner membrane mitochondrial magnesium exporter, Mme1 of 347 aas and 6 (- 8?) TMSs. Deletion of MME1 significantly increased steady-state mitochondrial Mg2+ concentrations, while overexpression decreased them. Measurements of Mg2+ exit from proteoliposomes reconstituted with purified Mme1 provided definite evidence that Mme1 is an Mg2+ exporter (Cui et al. 2015). The G-M-N motif determines ion selectivity, probably together with the negatively charged loop at the entrance of the channel, thereby forming the selectivity filter (Sponder et al. 2013).
Example: Mme1 of Saccharomyces cerevisiae
Substrates: magnesium(2+)
Protein: MME1 (Q03829) - Mitochondrial magnesium exporter 1 - Saccharomyces cerevisiae (strain ATCC 204508 / S288c) (Baker's yeast) - 2 TMS - Mitochondrion inner membrane / Multi-pass membrane protein

2.A.29.18.7  Putative mitochondrial carrier, MTM1 or MC3 of 380 aas and 6 or 7 TMSs.
Example: MTM1 of Plasmodium falciparum
Protein: PF3D7_0407500 (C0H498) - Mitochondrial carrier protein, putative - Plasmodium falciparum (isolate 3D7) - 7 TMS - Membrane / Multi-pass membrane protein

2.A.29.18.8  Mitochondrial carrier protein, SamC or PET8, probably takes up S-adenosyl-methionine (SAM) and exports S-adenosyl-homocysteine (SAH) of 256 aas and 6 TMSs.
Example: SamC of Plasmodium falciparum
Substrates: S-adenosyl-L-homocysteine, S-adenosyl-L-methionine
Protein: SAMC (Q8I513) - Mitochondrial carrier protein, putative - Plasmodium falciparum (isolate 3D7) - 6 TMS - Membrane / Multi-pass membrane protein

2.A.29.18.9  Mitochondrial carrier, MME1 or MC1, (substrate unknown) of 330 aas and 6 TMSs.
Example: MME1 of Plasmodium falciparum
Protein: PF3D7_0108400 (B9ZSI7) - Mitochondrial carrier protein, putative - Plasmodium falciparum (isolate 3D7) - 6 TMS - Membrane / Multi-pass membrane protein

2.A.29.19.1  Mitochondrial ornithine carrier 2 (ORC2 or OrnT2) (transports ornithine, citrulline, lysine, arginine, histidine); HHH syndrome (SLC25A2). Catalyzes ornithine:citrulline antiport and ornithine:H+ antiport (Tonazzi and Indiveri, 2011).
Example: SLC25A2 of Homo sapiens [Animals]
Substrates: hydron, lysine, citrulline, ornithine, arginine, histidine
Protein: SLC25A2 (Q9BXI2) - Mitochondrial ornithine transporter 2 - Homo sapiens (Human) - 5 TMS - Mitochondrion inner membrane / Multi-pass membrane protein
OMIM: 608157
PMIDs: 11230163, 12948741, 15489334
Pfam: PF00153

2.A.29.19.2  Mitochondrial ornithine transporter (ornithine/citrulline exchanger), SLC25A15 or Orc1. Catalyzes a vital step in the urea cycle, interconnecting the cytosolic and mitochondrial components for the cycle (Moraes and Reithmeier 2012).
Example: SLC25A15 of Homo sapiens [Animals]
Substrates: citrulline, ornithine
Protein: SLC25A15 (Q9Y619) - Mitochondrial ornithine transporter 1 - Homo sapiens (Human) - 4 TMS - Mitochondrion inner membrane / Multi-pass membrane protein
OMIM: 238970, 603861
PMIDs: 10369256, 12807890, 15498874, 15057823, 15489334, 10805333, 11668643, 11552031, 11814739, 16601889, 19242930
Pfam: PF00153

2.A.29.20.1  Peroxisomal adenine nucleotide carrier, PMP34 (ANC; SLC25A17). Probably specific for multiple cofactors like coenzyme A (CoA), flavin adenine dinucleotide (FAD), flavin mononucleotide (FMN) and nucleotide adenosine monophosphate (AMP), and to a lesser extend for nicotinamide adenine dinucleotide (NAD+), adenosine diphosphate (ADP) and adenosine 3',5'-diphosphate (PAP). May catalyze the transport of free CoA, FAD and NAD+ from the cytosol into the peroxisomal matrix by a counter-exchange mechanism. Inhibited by pyridoxal 5'-phosphate and bathophenanthroline in vitro (Visser et al. 2002; Agrimi et al. 2012).
Example: SLC25A17 of Homo sapiens [Animals]
Substrates: adenosine 5'-monophosphate, ADP, coenzyme A, adenosine 3',5'-bismonophosphate, FMN, NAD(+), FAD
Protein: SLC25A17 (O43808) - Peroxisomal membrane protein PMP34 - Homo sapiens (Human) - 6 TMS - Peroxisome membrane / Multi-pass membrane protein
OMIM: 606795
PMIDs: 9874197, 15461802, 14702039, 10591208, 15489334, 10704444, 11121399, 14709540, 11402059, 12445829, 22185573, 21269460
Pfam: PF00153

2.A.29.20.2  Peroxisomal adenine nucleotide carrier 2, PNC2. Transports ATP, ADP and NAD+ (Linka and Esser 2012).
Example: PNC2 of Arabidopsis thaliana [Plants]
Substrates: ADP, ATP, NAD(+)
Protein: PNC2 (Q8VZS0) - Peroxisomal adenine nucleotide carrier 2 - Arabidopsis thaliana (Mouse-ear cress) - 6 TMS

2.A.29.20.3  Peroxisomal nucleotide (ATP, ADP, AMP) carrier-1, PNC1 (Haferkamp and Schmitz-Esser 2012).
Example: PNC1 of Arabidopsis thaliana [Plants]
Substrates: adenosine 5'-monophosphate, ADP, ATP
Protein: PNC1 (Q9MA90) - Peroxisomal adenine nucleotide carrier 1 - Arabidopsis thaliana (Mouse-ear cress) - 5 TMS

2.A.29.21.1  Mitochondrial GTP/GDP exchange carrier (Ggc1) [also transports deoxyGTP and deoxyGDP as well as ITP and IDP but less well than GTP and GDP] [KM(GTP)=1 μM; KM(GDP)=5 μM]. Inhibited by pyridoxal-5-P, bathophenanthroline and tannic acid but not by inhibitors of the ATP-ADP carrier (Vozza et al., 2004). GGC appears to be intrinsically plastic with structural plasticity asymmetrically distributed among the three homologous domains (Sounier et al. 2015). Chaparone proteins TIM8.13 and TIM9.10 bind to Ggc1 to facilitate membrane insertion (Sučec et al. 2020).
Example: Ggc1 of Saccharomyces cerevisiae (NP_010083) [Yeast]
Substrates: GDP, IDP, ITP, GTP
Protein: GGC1 (P38988) - Mitochondrial GTP/GDP carrier protein 1 - Saccharomyces cerevisiae (strain ATCC 204508 / S288c) (Baker's yeast) - 5 TMS - Mitochondrion inner membrane / Multi-pass membrane protein
PMIDs: 8905928, 8896272, 9169867, 17322287
Pfam: PF00153

2.A.29.22.1  Hydrogenosome ATP/ADP antiporter, HMP31 (Tjaden et al., 2004) Eukaryota Trichomonadida HMP31 of Trichomonas gallinae (AAP30846)
Substrates: ADP, ATP

2.A.29.22.2  The Mitosome (crypton) ADP/ATP carrier (Chan et al., 2005)
Example: Mitosome ADP/ATP carrier of Entamoeba histolytica (AAK69775) [amoeba]
Substrates: ADP, ATP
Protein: Q5VM58 - Mitochondrial carrier family protein - Entamoeba histolytica - 4 TMS - Mitochondrion inner membrane / Multi-pass membrane protein
Pfam: PF00153

2.A.29.23.1  Mitochondrial ATP-Mg2+/inorganic phosphate antiporter [3 isoforms in humans with 3 EF-hand CA2+ binding motifs in their N-terminal domain: Q6KCM7, Q9BV35, and Q6NUK1] (Fiermonte et al., 2004)
Example: SLC25A25 of Homo sapiens [Animals]
Substrates: magnesium(2+), phosphate(3-), ATP
Protein: SLC25A25 (Q6KCM7) - Mitochondrial adenyl nucleotide antiporter SLC25A25 - Homo sapiens (Human) - 4 TMS - Mitochondrion inner membrane / Multi-pass membrane protein
OMIM: 608745
PMIDs: 15054102, 15123600, 11572484, 12975309, 14702039, 15164053, 15489334
Pfam: PF00153

2.A.29.23.2  Mg2+-ATP/Pi carrier, Sal1 (Ca2+ binding carrier, CMC1; supressor of AAC2 lethality (EF hand Ca2+ binding motif at N-terminus). ADP:ATP carrier 2 (Kucejova et al., 2008; Traba et al., 2008)
Example: Sal1 of Saccharomyces cerevisiae (P48233) [Yeast]
Substrates: magnesium(2+), phosphate(3-), ADP, ATP
Protein: SAL1 (P48233) - Truncated non-functional calcium-binding mitochondrial carrier SAL1-1 - Saccharomyces cerevisiae (strain ATCC 204508 / S288c) (Baker's yeast) - 2 TMS - Mitochondrion inner membrane / Multi-pass membrane protein
PMIDs: 10930523, 16273108, 8740422, 8701611, 9169873, 9178508, 12844361, 14562106, 15238515, 17287358
Pfam: PF00153

2.A.29.23.3  Chloroplast thylakoid ATP/ADP antiporter, TAAC (Thuswaldner et al., 2007; Haferkamp et al., 2011). Also transports 3'-phosphoadenosine 5'-phosphosulfate (PAPS), made in the mitochondria and exported to the cytoplasm where it is involved in several aspects of sulfur metabolism, including the biosynthesis of thiols, glucosinolates, and phytosulfokines, and therefore also named PAPST1 (Gigolashvili et al. 2012). Expression of the PAPST1 gene is regulated by the same MYB transcription factors that also regulate the biosynthesis of sulfated secondary metabolites, glucosinolates.
Example: TAAC of Arabidopsis thaliana (Q9M024) [Plants]
Substrates: 3'-phospho-5'-adenylyl sulfate, ADP, ATP
Protein: TAAC (Q9M024) - Thylakoid ADP,ATP carrier protein, chloroplastic - Arabidopsis thaliana (Mouse-ear cress) - 4 TMS - Plastid / Multi-pass membrane protein
PMIDs: 11130714, 14593172, 17261580
Pfam: PF00153

2.A.29.23.4  The mitochondrial adenine nucleotide transporter, ADNT1 (At4g01100) (prefers AMP and ADP to ATP; not inhibited by bongkrekate or carboxyatractyloside; loss yields reduced root growth and respiration) (Palmieri et al., 2008b).
Example: ADNT1 of Arabidopsis thaliana (O04619) [Plants]
Substrates: adenosine 5'-monophosphate, ADP, ATP
Protein: ADNT1 (O04619) - Mitochondrial adenine nucleotide transporter ADNT1 - Arabidopsis thaliana (Mouse-ear cress) - 5 TMS - Endoplasmic reticulum membrane / Multi-pass membrane protein
PMIDs: 10617198
Pfam: PF00153

2.A.29.23.5  Solute carrier family 25 (mitochondrial carrier; ATP-M2+/phosphate carrier), member 23 of 468 aas and 6 TMSs, SLC25A23, APC2, MCSC2, SCaMC-3. Variants are generated by alternative splicing (Del Arco 2005; Bassi et al. 2005). Glucagon regulation of oxidative phosphorylatioin requires an increase in matrix adenine nucleotides involving SCaMC-3 (Amigo et al. 2013). SLC25A23 augments mitochondrial Ca2+ uptake, interacts with MCU, and induces oxidative stress-mediated cell death (Hoffman et al. 2014). It also counteracts the PARP-1-dependent fall in mitochondrial ATP caused by excitotoxic insults in neurons (Rueda et al. 2015). CaMCs play a role in glutamate excitotoxicity and Ca2+ regulation of respiration (Rueda et al. 2016).
Example: SLC25A23 of Homo sapiens [Animals]
Substrates: phosphate(3-)
Protein: SLC25A23 (Q9BV35) - Mitochondrial adenyl nucleotide antiporter SLC25A23 - Homo sapiens (Human) - 4 TMS - Mitochondrion inner membrane / Multi-pass membrane protein
PMIDs: 15054102, 15123600, 15716113, 14702039, 15489334, 15801905
Pfam: PF00153

2.A.29.23.6  solute carrier family 25, member 41
Example: SLC25A41 of Homo sapiens [Animals]
Substrates: magnesium(2+), phosphate ion, ATP
Protein: SLC25A41 (Q8N5S1) - Mitochondrial carrier protein SCaMC-3L - Homo sapiens (Human) - 2 TMS - Mitochondrion inner membrane / Multi-pass membrane protein
PMIDs: 14702039, 15057824, 15489334, 16949250
Pfam: PF00153

2.A.29.23.7  solute carrier family 25, member 43. May play a role in Paget's bone disease (Gutiérrez-Aguilar and Baines 2013). Also regulates cell cycle progression and proliferation through a putative mitochondrial checkpoint (Gabrielson et al. 2015).
Example: SLC25A43 of Homo sapiens [Animals]
Protein: SLC25A43 (Q8WUT9) - Solute carrier family 25 member 43 - Homo sapiens (Human) - 7 TMS - Mitochondrion inner membrane / Multi-pass membrane protein
PMIDs: 14702039, 15772651, 15489334, 16949250
Pfam: PF00153

2.A.29.23.8  Calcium-binding mitochondrial carrier protein SCaMC-1 (Mitochondrial ATP-Mg/Pi carrier protein 1; Mitochondrial Ca2+-dependent solute carrier protein 1; Small calcium-binding mitochondrial carrier protein 1; Solute carrier family 25 member 24). The crystal structure of the N-terminal Ca2+-binding domain has been determined and shown to undergo a large conformational change when Ca2+ binds (Yang et al. 2014). Fontaine progeroid syndrome (FPS, OMIM 612289) is a genetic disorder stemming from pathogenic variants in the SLC25A24 gene. It encompasses Gorlin-Chaudry-Moss syndrome and Fontaine-Farriaux syndrome (Pannier et al. 2024).
Example: SLC25A24 of Homo sapiens [Animals]
Substrates: magnesium(2+), phosphate(3-), ATP
Protein: SLC25A24 (Q6NUK1) - Mitochondrial adenyl nucleotide antiporter SLC25A24 - Homo sapiens (Human) - 4 TMS - Mitochondrion inner membrane / Multi-pass membrane protein
Structures: 4N5X, 4ZCU, 4ZCV
PMIDs: 15054102, 15123600, 14702039, 16710414, 15489334, 19608861, 21269460
Pfam: PF00153

2.A.29.23.9  Mitochondrial transporter for 3′-phospho-adenosine 5′-phosphosulfate and adenosine 5′-phosphosulfate (APS), YPR011c. Sulfate and phosphate are also transported using an antiport mechanism (Todisco et al. 2014). Inhibited by bongkrekic acid. Deletion mutants are thermal sensitive and have less methionine and glutathione. The gene is induced by thermal stress conditions (Todisco et al. 2014).
Example: YPR011c of Saccharomyces cerevisiae [Fungi]
Substrates: phosphate(3-), sulfate, 5'-adenylyl sulfate, 3'-phospho-5'-adenylyl sulfate
Protein: YPR011C (Q12251) - Uncharacterized mitochondrial carrier YPR011C - Saccharomyces cerevisiae (strain ATCC 204508 / S288c) (Baker's yeast) - 6 TMS - Mitochondrion inner membrane / Multi-pass membrane protein

2.A.29.23.10  Hydrogenosome carrier of 262 aas and 6 TMSs. Referred to as AAC3 (Rada et al. 2011).
Example: Carrier of Trichomonas vaginalis
Protein: A2E1Z7 - Mitochondrial carrier protein - Trichomonas vaginalis - 4 TMS

2.A.29.23.11  Mitochondrial carrier, AMC3 or MC6, ATP/ADP antiporter, of 590 aas and 6 TMSs in a 2 + 2 + 2 TMS arrangement.
Example: AMC3 of Plasmodium falciparum
Protein: PF3D7_0908800 (Q8I364) - Mitochondrial carrier protein, putative - Plasmodium falciparum (isolate 3D7) - 5 TMS - Membrane / Multi-pass membrane protein

2.A.29.23.12  Mitochondrial carrier, AMC2 or MC4, of 540 aas and 6 or 7 TMSs in a 2 + 2 + 2 or 3 TMS arrangement.
Example: AMC2 of Plasmodium falciparum
Protein: PF3D7_0811100 (Q8IAU6) - Mitochondrial carrier protein, putative - Plasmodium falciparum (isolate 3D7) - 8 TMS - Membrane / Multi-pass membrane protein

2.A.29.24.1  Brain mitochondrial carrier protein 1, BMCP1 (participates in mitochondrial proton leak) (also called uncoupling protein-5 (UCP5)) (Sanchis et al., 1998). Transports protons and chloride ions; activated by fatty acids and inhibited by purine nucleotides similarly to UCP1-3 (Hoang et al. 2012); H+ transport may be activated while Cl- transport may be inhibited by faty acids (Hoang et al. 2015). Unc5 also transports sulfur anions (sulfate, sulfite, thiosulfate), inorganic phosphate, dicarboxylates (malonate, malate, citamalate, aspartate, gultamate) and tricarboxylates (Gorgoglione et al. 2019). It catalyzes fast anion:anion exchange and slow uniport. Sulfate and thiosulfate are the most high affinity substrates (Gorgoglione et al. 2019).
Example: SLC25A14 of Homo sapiens [Animals]
Substrates: chloride, hydron, dicarboxylic acid dianion, glutamate(2-), citramalate(2-), malate(2-), aspartate(2-), tricarboxylic acid trianion, phosphate(3-), sulfate, thiosulfate(2-), sulfurous acid, malonate ester
Protein: SLC25A14 (O95258) - Brain mitochondrial carrier protein 1 - Homo sapiens (Human) - 7 TMS - Mitochondrion inner membrane / Multi-pass membrane protein
OMIM: 300242
PMIDs: 9852133, 10928996, 12975309, 15772651, 15489334
Pfam: PF00153

2.A.29.24.2  Kidney mitochondrial carrier protein, KMCP1 (Haguenauer et al., 2005). The expression patterns and functions of different UCP homologs have been reviewed (Monteiro et al. 2021).
Example: KMCP1 of Mus musculus (NP_080508) [Animals]
Protein: Slc25a30 (Q9CR58) - Kidney mitochondrial carrier protein 1 - Mus musculus (Mouse) - Mitochondrion inner membrane / Multi-pass membrane protein
PMIDs: 16141072, 15809292
Pfam: PF00153

2.A.29.24.3  solute carrier family 25, member 27; UCP4. Transports protons and chloride ions; activated by fatty acids and inhibited by purine nucleotides similarly to UCP1-3 (Hoang et al. 2012). H+ transport may be activated while Cl- transport may be inhibited by fatty acids (Hoang et al. 2015). MFN2 deficiency affects calcium homeostasis in lung adenocarcinoma cells via downregulation of UCP4 (Zhang et al. 2023).
Example: SLC25A27 of Homo sapiens [Animals]
Substrates: chloride, hydron
Protein: SLC25A27 (O95847) - Mitochondrial uncoupling protein 4 - Homo sapiens (Human) - 5 TMS - Mitochondrion inner membrane / Multi-pass membrane protein
PMIDs: 10025957, 12975309
Pfam: PF00153

2.A.29.24.4  solute carrier family 25, member 30; Kidney MCP1, KMCP1 or UCP6 (uncoupling protein 6). It also transports sulfur anions (sulfate, sulfite, thiosulfate), inorganic phosphate and dicarboxylates (malonate, malate, citamalate, aspartate) (Gorgoglione et al. 2019). It catalyzes fast anion:anion exchange and slow uniport. Sulfate and thiosulfate are the most high affinity substrates (Gorgoglione et al. 2019).
Example: SLC25A30 of Homo sapiens [Animals]
Substrates: hydron, dicarboxylic acid dianion, citramalate(2-), malate(2-), aspartate(2-), phosphate(3-), sulfate, thiosulfate(2-), sulfurous acid, malonate ester
Protein: SLC25A30 (Q5SVS4) - Kidney mitochondrial carrier protein 1 - Homo sapiens (Human) - Mitochondrion inner membrane / Multi-pass membrane protein
PMIDs: 15057823, 15489334
Pfam: PF00153

2.A.29.25.1  The mitochondrial presenilin-associated protein (PSAP; MTCH1) binds to the PDZ domain (a QFYI motif) C-terminus of presenilin. It contains 2 solcar repeats and is 389 aas long. It is most similar to 2.A.29.23.1 and 2.A.29.12.1. There are 2 human isoforms, mitochondrial carrier homologues, MTCH1 and MTCH2, possibly involved in apoptosis (Xu et al., 1999, 2002). Its transport function is unknown (Xu et al., 1999, 2002). Surprisingly, this protein has been reported to be targetted to the outer mitochonrdial membrane (Gutiérrez-Aguilar and Baines 2013). Two proapoptotic PSAP isoforms generated by alternative splicing differ in the length of a hydrophilic loop located between two predicted transmembrane domains. Both isoforms are expressed in human and rat tissues. PSAP probably contains multiple mitochondrial targeting motifs dispersed along the protein (Lamarca et al. 2007).
Example: MTCH1 of Homo sapiens (Q9NZJ7) [Animals]
Protein: MTCH1 (Q9NZJ7) - Mitochondrial carrier homolog 1 - Homo sapiens (Human) - 3 TMS - Mitochondrion inner membrane / Multi-pass membrane protein
OMIM: 610449
PMIDs: 12975309, 14702039, 14574404, 15489334, 10551805, 12377771
Pfam: PF00153

2.A.29.25.2  The mitochondrial carrier homologue-2 (MTCH2). Binds the BH3-interacting domain death agonist, BID. Regulated (induced) by the hepatocyte growth factor receptor, HGF/SF or Met. It has been proposed that its transport function has been lost (Robinson et al., 2012). Surprisingly, this protein has been reported to be targetted to the outer mitochondrial membrane (Gutiérrez-Aguilar and Baines, 2013). MTCH2 is a mitochondrial outer membrane protein insertase (Guna et al. 2022). It is required for insertion of biophysically diverse tail-anchored (TA), signal-anchored, and multipass proteins, but not outer membrane beta-barrel proteins. Scramblases play a pivotal role in facilitating bidirectional lipid transport across cell membranes, thereby influencing lipid metabolism, membrane homeostasis, and cellular signaling (Bartoš et al. 2024). MTCH2, an insertase, has a membrane-spanning hydrophilic groove resembling those that form the lipid transit pathway in known scramblases. Bartoš et al. 2024 showed that MTCH2 reduces the free energy barrier for lipid movement along the groove and therefore can function as a scramblase. The scrambling rate of MTCH2 in silico is similar to that of voltage-dependent anion channel (VDAC), a recently discovered scramblase of the outer mitochondrial membrane, suggesting a potential complementary physiological role for these mitochondrial proteins. Other insertases which possess a hydrophilic path across the membrane like MTCH2, can also function as scramblases (Bartoš et al. 2024).
Example: MTCH2 of Homo sapiens (Q9Y6C9) [Animals]
Protein: MTCH2 (Q9Y6C9) - Mitochondrial carrier homolog 2 - Homo sapiens (Human) - 3 TMS - Mitochondrion inner membrane / Multi-pass membrane protein
OMIM: 613221
PMIDs: 12407445, 11042152, 14702039, 15489334, 19413330
Pfam: PF00153

2.A.29.26.1  Viral mitochondrial carrier-like protein, L276 (VMC) for dATP and dTTP (237 aas) (Monné et al., 2007).
Example: VMC of Mimiviridae mimivirus (Q5UPV8) [Animal virus]
Substrates: dATP, dTTP
Protein: MIMI_L276 (Q5UPV8) - Mitochondrial carrier-like protein L276 - Acanthamoeba polyphaga mimivirus (APMV) - 6 TMS - Host mitochondrion inner membrane / Multi-pass membrane protein
PMIDs: 15486256, 17229695
Pfam: PF00153

2.A.29.27.1  The ATP exchanger/symporter, LcnP (secreted via the bacterial Dot/Icm type IV secretion system into macrophages, and assembled in the mitochondrial inner membrane (Dolezal et al., 2012)).
Example: LcnP of Legionella pneumophila (Q5WSP6) [Bacteria]
Substrates: ATP
Protein: Q5WSP6 - Putative uncharacterized protein - Legionella pneumophila (strain Lens) - 5 TMS
PMIDs: 15467720

2.A.29.27.2  Chloroplastic (plastidic) NAD /NADP carrier, NDT1; counter exchange substrates: ADP and AMP (Palmieri et al., 2009).
Example: NDT1 of Arabidopsis thaliana (O22261) [Plants]

2.A.29.27.3  Mitochondrial NAD /NADP carrier, NDT2; counter exchange substrates include ADP and AMP (Palmieri et al., 2009).
Example: NDT2 of Arabidopsis thaliana (Q8RWA5) [Plants]

2.A.29.28.1  The thiamin pyrophosphate (TPP) carrier, TPC1 (Marobbio et al., 2002).
Example: TPC1 of Saccharomyces cerevisiae (NP_011610) [Yeast]
Substrates: thiamine(1+) diphosphate
Protein: TPC1 (P53257) - Mitochondrial thiamine pyrophosphate carrier 1 - Saccharomyces cerevisiae (strain ATCC 204508 / S288c) (Baker's yeast) - 6 TMS - Mitochondrion inner membrane / Multi-pass membrane protein
PMIDs: 9169869, 17322287, 9178508, 10930523, 12411483, 14562095
Pfam: PF00153

2.A.29.28.2  Uncharacterized protein of 326 as and 6 TMSs.
Example: UP of Kazachstania naganishii
Protein: XP_022462802.1 - hypothetical protein KNAG_0B01090 - Kazachstania naganishii CBS 8797 - 4 TMS

2.A.29.29.1  The citrate/oxoglutarate carrier, Yhm2 (Castegna et al., 2010; Mayor et al., 1997). Ymh2 also transports oxaloacetate, succinate, and fumarate, but not malate or isocitrate. It may function in antioxidation (Castegna et al., 2010).
Example: Yhm2 of Saccharomyces cerevisiae (Q04013) [Yeast]
Substrates: citrate salt, succinate(2-), fumarate(2-), 2-oxoglutaric acid
Protein: YHM2 (Q04013) - Citrate/oxoglutarate carrier protein - Saccharomyces cerevisiae (strain ATCC 204508 / S288c) (Baker's yeast) - 2 TMS - Mitochondrion inner membrane / Multi-pass membrane protein
PMIDs: 9169872, 9742088, 14562095, 14562106, 14576278
Pfam: PF00153

2.A.29.30.1  The human mitochondrial carrier (418aas; 6 TMSs) of unknown function (SLC25A46). May play a role in atopic dermatitis (Gutiérrez-Aguilar and Baines 2013).
Example: SLC25A46 of Homo sapiens [Animals]
Protein: SLC25A46 (Q96AG3) - Mitochondrial outer membrane protein SLC25A46 - Homo sapiens (Human) - 6 TMS - Mitochondrion inner membrane / Multi-pass membrane protein
PMIDs: 1651562, 14702039, 15489334, 16949250, 18691976, 18669648
Pfam: PF00153

2.A.29.31.1  Sequence-divergent mitochondrial carrier of 394 aas and 6 TMSs, MCP14. The T. brucei MCP14 appears to be involved in energy metabolism but it also mediates drug action and is required for cell growth and viability (de Macêdo et al. 2015). TbMCP14 belongs to a trypanosomatid-specific clade of the mitochondrial carrier family.
Example: MCP14 of Trypanosoma cruzi [Euglenozoa]
Protein: K4DWH6 - Mitochondrial carrier protein, putative - Trypanosoma cruzi - 6 TMS

2.A.29.31.2  MCP14 orthologue of 447 aas and 6 TMSs
Example: MCP14 of Leishmania major [Euglenozoa]
Protein: LMJF_18_1000 (Q4QDU2) - Complete genome, chromosome 18 - Leishmania major - 5 TMS

2.A.29.31.3  MCP14 paralogue of 361 aas and 6 TMSs
Example: MCP14 of Trypanosoma cruzi [Euglenozoa]
Protein: V5BTU3 - Carrier protein - Trypanosoma cruzi Dm28c - 4 TMS

2.A.29.31.4  MCP14 homologue of 338 aas and 6 TMSs.
Example: MCP14 homologue of Strigomonas culicis [Euglenozoa]
Protein: S9W5U0 - Carrier protein - Strigomonas culicis - 6 TMS

2.A.29.32.1  Putative mitochondrial 2-oxodicarboxylate carrier 2 of 296 aas and 6 TMSs.
Example: MC family member of Symbiodinium microadriaticum
Protein: OLP87595.1 - Mitochondrial 2-oxodicarboxylate carrier 2 - Symbiodinium microadriaticum - 5 TMS

2.A.29.32.2  Uncharacterized protein of 330 aas and 6 TMSs.
Example: UP of Reticulomyxa filosa
Protein: ETO30210.1 - hypothetical protein RFI_06914 - Reticulomyxa filosa - 6 TMS

2.A.29.32.3  The Entamoeba transmembrane mitosomal protein of 30 kDa (ETMP30) of 260 aas and 5 equally distantly spaced TMSs. Its loss results in a defect in growth and partial elongation of mitosomes (Santos et al. 2019). The aerobic mitochondrion had undergone evolutionary diversification, most notable among lineages of anaerobic protists. Entamoeba is one of the genera of parasitic protozoans that lack canonical mitochondria, and instead possess mitochondrion-related organelles (MROs), specifically, mitosomes. Entamoeba mitosomes exhibit functional reduction and divergence, most exemplified by the organelle's inability to produce ATP and synthesize iron-sulfur clusters. Instead, this organelle is capable of sulfate activation, which has been linked to amoebic stage conversion (Santos et al. 2019). Colocalization of hemagglutinin (HA)-tagged ETMP30 with the mitosomal marker, adenosine-5'-phosphosulfate kinase. Mitosomal membrane localization was indicated by immunoelectron microscopy analysis. Transcriptional gene silencing successfully repressed RNA expression by 60%, and led to a defect in growth and partial elongation of mitosomes. Immunoprecipitation of ETMP30 from ETMP30-HA-expressing transformant using anti-HA antibody pulled down one interacting protein of 126 kDa. Protein sequencing by mass spectrometry revealed this protein as a cation-transporting P-type ATPase, previously reported to localize to vacuolar compartments/Golgi-like structures, hinting at a possible mitosome-vacuole/Golgi contact site (Santos et al. 2019).
Example: ETMP30 of Entamoeba histolytica
Protein: C4MAE5 - Uncharacterized protein - Entamoeba histolytica - 5 TMS